Relations of Homo sapiens MKNK2 in HumanCyc, through Pathway Commons
The pairs below are inferred automatically from reactions and complexes. Any citations are for those, not for the pair itself.

MKNK2 catalyses a step that follows the step catalysed by OGA [PMID 11788610].